Pathway: AMP biosynthesis via salvage pathway
Organism: Sphingopyxis alaskensis (strain DSM 13593 / LMG 18877 / RB2256) (Sphingomonas alaskensis)

Class: Purine metabolism

Sub-pathway: AMP from ADP
Step 1 of 1: Adenylate kinase, gene adk (Sala_2797), UniProt Q1GPC0, EC 2.7.4.3
  AMP + ATP = 2 ADP [RHEA:12973]
  Location: Cytoplasm
  Function: Catalyzes the reversible transfer of the terminal phosphate group between ATP and AMP. Plays an important role in cellular energy homeostasis and in adenine nucleotide metabolism.
  Evidence for the pathway: by sequence model

Sub-pathway: AMP from adenine
Step 1 of 1: Adenine phosphoribosyltransferase, gene apt (Sala_1342), UniProt Q1GTG6, EC 2.4.2.7
  AMP + diphosphate = 5-phospho-alpha-D-ribose 1-diphosphate + adenine [RHEA:16609]
  Location: Cytoplasm
  Evidence for the pathway: by sequence model
